Pathway figure: Pathway for synthesis of the major phospholipids of E
Paper: Lipid-Dependent Membrane Protein Topogenesis. William Dowhan, et al. Annu Rev Biochem. ;78:515-540. PMC3033430, F4

Caption: Pathway for synthesis of the major phospholipids of E. coli. The following enzymes with their respective genes indicated are 1. CDP-diacylglycerol synthase; 2. phosphatidylserine synthase; 3. phosphatidylserine decarboxylase; 4. phosphatidylglycerol-3-P synthase; 5. phosphatidylglycerol-3-P phosphatase; 6. cardiolipin synthase. The X in phosphatidic acid is an OH and is in the position that changes depending on the downstream pathways. The remaining 5% of total phospholipids are primarily the minor lipids (black).
